cis-2,3-Dihydroxy-2,3-dihydro-p-cumate (cpd03986) in ModelSEED biochemistry

formula C10H13O4, charge -1, mass 197.0; SMILES CC(C)C1=CC=C(C(=O)[O-])[C@@H](O)[C@H]1O; InChIKey BUZNWVREDOAOGD-DTWKUNHWSA-M

Synonyms: (2R,3S)-2,3-dihydroxy-2,3-dihydro-p-cumate; (5S,6R)-5,6-dihydroxy-4-isopropylcyclohexa-1,3-diene-1-carboxylate; cis-5,6-Dihydroxy-4-isopropylcyclohexa-1,3-dienecarboxylate; rel-(5R,6S)-5,6-dihydroxy-4-(propan-2-yl)cyclohexa-1,3-diene-1-carboxylate

KEGG C06579; MetaCyc CPD-1005; ChEBI 58420

Formed in:
- NADH + O2 + H+ + p-Cumate => NAD + cis-2,3-Dihydroxy-2,3-dihydro-p-cumate (rxn03561, EC 1.13.11.-, 1.14.12.-)
Consumed in:
- NAD + cis-2,3-Dihydroxy-2,3-dihydro-p-cumate <=> NADH + H+ + 2,3-Dihydroxy-p-cumate (rxn03555, EC 1.3.1.58)